MNXR176698: L-serine-phosphatidylethanolamine phosphatidyltransferase

Reaction: ethanolamine (MNXM218) + 1-(9Z-octadecenoyl)-2-(9Z,12Z-octadienoyl)-sn-glycero-3-phospho-L-serine (MNXM78802) = 1-(9Z)-octadecenoyl-2-(9Z,12Z)-octadecadienoyl-sn-glycero-3-phosphoethanolamine (MNXM32553) + L-serine (MNXM737787)
Mass and charge balanced.
Compounds:
- ethanolamine (MNXM218; chebi:57603), C2H8NO, charge 1, SMILES [NH3+]CCO
- 1-(9Z-octadecenoyl)-2-(9Z,12Z-octadienoyl)-sn-glycero-3-phospho-L-serine (MNXM78802; chebi:74892), C42H75NO10P, charge -1, SMILES CCCCC/C=C\C/C=C\CCCCCCCC(=O)O[C@H](COC(=O)CCCCCCC/C=C\CCCCCCCC)COP(=O)([O-])OC[C@H]([NH3+])C(=O)[O-]
- 1-(9Z)-octadecenoyl-2-(9Z,12Z)-octadecadienoyl-sn-glycero-3-phosphoethanolamine (MNXM32553; chebi:74977), C41H76NO8P, charge 0, SMILES CCCCC/C=C\C/C=C\CCCCCCCC(=O)O[C@H](COC(=O)CCCCCCC/C=C\CCCCCCCC)COP(=O)([O-])OCC[NH3+]
- L-serine (MNXM737787; chebi:33384), C3H7NO3, charge 0, SMILES [NH3+][C@@H](CO)C(=O)[O-]
EC numbers: 2.7.8.29 (L-serine-phosphatidylethanolamine phosphatidyltransferase)

The same reaction in each source database:
- ModelSEED rxn23684 (L-serine-phosphatidylethanolamine phosphatidyltransferase; L-1-phosphatidylethanolamine:L-serine phosphatidyltransferase; PTDSS2 (gene name); RXN-1382.c.metaexp.CPD-8293_CPD-8338; phosphatidylserine synthase 2; serine-exchange enzyme II): L-Serine + 1-(9Z-octadecenoyl)-2-(9Z,12Z-octadecadienoyl)-sn-glycero-3-phosphoethanolamine = Aminoethanol + 1-(9Z-octadecenoyl)-2-(9Z,12Z-octadecadienoyl)-sn-glycero-3-phosphoserine
- ModelSEED rxn37203 (L-serine-phosphatidylethanolamine phosphatidyltransferase; L-1-phosphatidylethanolamine:L-serine phosphatidyltransferase; PTDSS2 (gene name); RXN-1382.e.metaexp.CPD-8293_CPD-8338; phosphatidylserine synthase 2; serine-exchange enzyme II): L-Serine + 1-(9Z-octadecenoyl)-2-(9Z,12Z-octadecadienoyl)-sn-glycero-3-phosphoethanolamine = Aminoethanol + 1-(9Z-octadecenoyl)-2-(9Z,12Z-octadecadienoyl)-sn-glycero-3-phosphoserine
